Organism: Escherichia coli K-12 MG1655
EC: 1.14.99.60
General function: Involved in oxidoreductase activity
Specific function: Oxygenase that introduces the hydroxyl group at carbon five of 2-octaprenyl-3-methyl-6-methoxy-1,4-benzoquinol resulting in the formation of 2-octaprenyl-3-methyl-5-hydroxy-6-methoxy-1,4- benzoquinol

Reactions
2-Polyprenyl-3-methyl-6-methoxy-1,4-benzoquinone + Oxygen + NADPH + Hydrogen ion <=> 2-Polyprenyl-3-methyl-5-hydroxy-6-methoxy-1,4-benzoquinone + NADP + Water
Oxygen + Reduced acceptor + 6-Methoxy-3-methyl-2-all-trans-octaprenyl-1,4-benzoquinol => Water + oxidized electron acceptor + 3-demethylubiquinol-8
2-Octaprenyl-3-methyl-6-methoxy-1,4-benzoquinol + Oxygen + Reduced acceptor => 2-octaprenyl-3-methyl-5-hydroxy-6-methoxy-1,4-benzoquinone + Water + oxidized electron acceptor

Pathways
Secondary Metabolites: Ubiquinol biosynthesis (PW000981); Secondary Metabolites: Ubiquinol biosynthesis 2 (PW002036); Ubiquinone and other terpenoid-quinone biosynthesis (ec00130)

Metabolites
2-Octaprenyl-3-methyl-5-hydroxy-6-methoxy-1,4-benzoquinol; 2-Octaprenyl-3-methyl-6-methoxy-1,4-benzoquinol; 3-demethylubiquinol-8; 6-Methoxy-3-methyl-2-all-trans-octaprenyl-1,4-benzoquinol; Hydrogen ion; NADP; NADPH; Oxygen; Water

Gene Ontology
Function: adenyl nucleotide binding; binding; catalytic activity; FAD or FADH2 binding; monooxygenase activity; nucleoside binding; oxidoreductase activity; oxidoreductase activity, acting on paired donors, with incorporation or reduction of molecular oxygen, NADH or NADPH as one donor, and incorporation of one atom of oxygen; purine nucleoside binding
Process: cellular metabolic process; coenzyme metabolic process; cofactor metabolic process; metabolic process; oxidation reduction; oxidoreduction coenzyme metabolic process; ubiquinone biosynthetic process; ubiquinone metabolic process

References
PMID 9278503, PMID 16738553, PMID 10802164, PMID 8905232

Protein: 2-octaprenyl-3-methyl-6-methoxy-1,4-benzoquinol hydroxylase (ubiF, b0662, UniProt P75728)